# The Peptide Uptake Permease (PUP) Family (TC 9.A.18)

Transporter Classification Database family. Class 9: Incompletely Characterized Transport Systems; subclass 9.A: Recognized transporters of unknown biochemical mechanism.

Two proteins, the SbmA protein (406 aas) of E. coli and the BacA protein (420 aas) of Rhizobium meliloti comprise the PUP family. SbmA has been reported to be the permease for uptake of thiazole ring-containing peptide antibiotics such as Microcin B17 and Microcin J25 as well as the non-peptide antibiotic, bleomycin, across the cytoplasmic membrane (Salomón and Farías, 1995), and BacA is a nodulation protein essential for bacterial development when Rhizobium is in symbiosis with a leguminous plant such as alfalfa (Glazebrook et al., 1993). These two proteins exhibit 64% identity and are functionally interchangeable in both E. coli and R. meliloti (Ichige et al., 1997).

R. meliloti bacA null mutants show increased resistance to bleomycin and certain aminoglycosides as well as increased sensitivity to ethanol and detergents. The latter properties are not characteristic of E. coli sbmA mutants. It has been hypothesized that BacA may take up peptide substances required for developmental progression towards bacteroid formation. BacA (but not SbmA) may also play a role in the maintenance of membrane integrity (see below).

PUP family proteins are homologous to, but show a low degree of sequence similarity to, a few putative ABC-type transporters in Gram-negative and Gram-positive bacteria which, unlike SbmA and BacA, possess ATP-binding cassette (ABC)-containing domains. SbmA and BacA also differ from these putative ABC proteins in possessing 7 rather than 6 putative transmembrane α-helical spanners. It is possible that ABC-protein constituents of the PUP family will be found, but the mechanism of energy coupling to PUP family permeases is not currently known. A BacA homologue in Mycobacterium tuberculosis with an ATP hydrolyzing domain takes up antimicrobial peptides and bleomycin, (Q50614; TC#3.A.1.203.4; Domenech et al. 2009). It is possible that all BacA homologues will prove to belong to the ABC superfamily, but the cytoplasmic ATPase domains of the Rhizobial and Escherichia homologues have not been identifited.

Ferguson et al., 2004 reported (1) that BacA of Sinhorizobium and Brucella shows sequence similarity to the long-chain fatty acid transporter ABCD1 (ALD, the adrenoleukodystrophy protein; TC #3.A.1.203.3), (2) that bacA mutants show increased sensitivity to detergents and other cell disrupting agents, and (3) that BacA affects the very long-chain fatty acid (27-hydroxy-C28:0 and 29-hydroxy-C30:0 fatty acids) content of the lipid A constituent of lipopolysaccharides. This led to the postulate that BacA is an export permease for activated long-chain fatty acids, required for the synthesis of lipid A (Ferguson et al., 2004). Direct transport and mode of energy coupling have yet to be demonstrated. However, Ardissone et al. (2011) showed that BacA of a Rhizobium species is a peptide uniporter essential for bacteroid differentiation.

The generalized reactions currently proposed for proteins of the PUP family are:

(1) Peptide antibiotic (periplasm) → Peptide antibiotic (cytoplasm)

(2) Activated long-chain fatty acid (cytoplasm) → Activated long-chain fatty acid (periplasm)